(6-4)DNA photolyase
Rhea reaction RHEA:62236

Enzyme classification: EC 4.1.99.13, (6-4)DNA photolyase
Equation: a cytidine(6-4)cytidine in DNA = a cytidine dimer in DNA + H(+)
Participants:
- a cytidine(6-4)cytidine in DNA: GENERIC:16053; reactive part cytidine(6-4)cytidine residue (CHEBI:145573)
- a cytidine dimer in DNA: GENERIC:16047; reactive part cytidine dimer residue (CHEBI:145649)
- H(+) [hydron]: CHEBI:15378; formula H, charge 1; SMILES [H+]
Reaction SMILES (left to right): *O[C@H]1C[C@H]2O[C@@H]1COP(=O)([O-])O[C@H]1C[C@@H](O[C@@H]1COP(*)(=O)[O-])N1C(=O)N=C(N)[C@H]([NH3+])[C@]1([H])C1=NC(=O)N2C=C1>>*O[C@H]1C[C@H](N2C=CC(N)=NC2=O)O[C@@H]1COP(=O)([O-])O[C@H]1C[C@H](N2C=CC(N)=NC2=O)O[C@@H]1COP(*)(=O)[O-].[H+]
Status: approved, chemically balanced.
Cross-references: MetaCyc RXN-19241

Literature: PMID:17164245, PMID:19359474
